TCEANC2: pathway-derived functional interactions
Reactome functional interaction network. Organism: Homo sapiens.

TCEANC2 is acted on by [expression control] ETS1, SIX5.